Pathway figure: Alzheimer's related modulation of GluA1 and subsequent pathology
Paper: Emerging role of AMPA receptor subunit GluA1 in synaptic plasticity: Implications for Alzheimer's disease. Wenrui Qu, et al. Cell Prolif. 2021 Jan;54(1):e12959. PMC7791177, F3
Possible Homo sapiens genes, matched automatically to the figure's text: APP, SUCLA2, GPR162, GRIA2, GRIA1, CAMK2G

Caption: Alzheimer's related modulation of GluA1 and subsequent pathology. A, Aβ has been shown to impair synaptic plasticity through impairments in GluA1/GluA2‐mediated LTP. B, Aβ has been shown to impair AMPA trafficking and synaptic plasticity. C, Aβ interferes with CaMKII activity, disrupting activity‐dependent AMPAR trafficking. D, The loss of post‐synaptic AMPARs is mediated through the clathrin‐dependent endocytosis pathway. Endophilin 2 colocalizes and interacts with GluA1to regulate oligomeric Aβ‐induced AMPAR endocytosis
